Complement and coagulation cascades (SABIO-RK pathway)

1. H2O + N-Acetyl-Gly-Lys methyl ester <-> Methanol + N-Acetyl-Gly-Lys
   mannan-binding lectin-associated serine protease-2 (EC 3.4.21.104): Homo sapiens MASP2 (O00187)
   complement subcomponent C_overbar_1s_ (EC 3.4.21.42): Homo sapiens C1S (P09871)
   complement subcomponent C_overbar_1r_ (EC 3.4.21.41): Homo sapiens C1R (P00736)
2. Complement component C1 Inhibitor + MASP-2 <-> Enzyme-inhibitor complex
3. Complement component C1 Inhibitor + MASP-1 <-> Enzyme-inhibitor complex
4. H2O + Complement component C2 <-> Complement component C2a + Complement component C2b
   mannan-binding lectin-associated serine protease-2 (EC 3.4.21.104): Homo sapiens MASP2 (O00187), C2 (P06681); Rattus norvegicus C2 (Q6MG73), Masp2 (Q9JJS8)
   complement subcomponent C_overbar_1s_ (EC 3.4.21.42): Homo sapiens C2 (P06681), C1S (P09871)
   Serine endopeptidases (EC 3.4.21): Homo sapiens MASP2 (O00187), C2 (P06681); Rattus norvegicus C2 (Q6MG73), Masp1 (Q8CHN8)
5. H2O + p-Tosyl-L-arginine methyl ester <-> Methanol + p-Tosyl-L-arginine
   mannan-binding lectin-associated serine protease-2 (EC 3.4.21.104): Homo sapiens MASP2 (O00187)
   complement subcomponent C_overbar_1s_ (EC 3.4.21.42): Homo sapiens C1S (P09871)
   Serine endopeptidases (EC 3.4.21): Bitis arietans Q9PRY9; Crotalus durissus collilineatus A0A0S4FKT4; Trimeresurus okinavensis P0C578, P20005; Vipera lebetina E0Y419
   thrombin (EC 3.4.21.5): Bos taurus F2 (P00735)
   inhibitors (-): Diisopropyl fluorophosphate
6. Complement component C3i <-> Complement component C3b + Complement component C3a
   Serine endopeptidases (EC 3.4.21): Homo sapiens C3 (P01024), MASP1 (P48740)
7. H2O + N-Benzoyl-L-arginine ethyl ester <-> Ethanol + N-Benzoyl-L-arginine
   Serine endopeptidases (EC 3.4.21): Homo sapiens MASP1 (P48740); Trimeresurus albolabris P0DJF4; Vipera lebetina E0Y419
   mannan-binding lectin-associated serine protease-2 (EC 3.4.21.104): Homo sapiens MASP2 (O00187)
   complement subcomponent C_overbar_1s_ (EC 3.4.21.42): Homo sapiens C1S (P09871)
   subtilisin (EC 3.4.21.62): Bacillus subtilis
   venombin A (EC 3.4.21.74): Cerastes cerastes Q9PS28
8. H2O + N-Carboxybenzyloxyglycine-L-arginine thiobenzyl ester <-> Benzylthiol + N-Carboxybenzyloxyglycine-L-arginine
   Serine endopeptidases (EC 3.4.21): Homo sapiens MASP1 (P48740)
   mannan-binding lectin-associated serine protease-2 (EC 3.4.21.104): Homo sapiens MASP2 (O00187)
   complement subcomponent C_overbar_1s_ (EC 3.4.21.42): Homo sapiens C1S (P09871)
   complement subcomponent C_overbar_1r_ (EC 3.4.21.41): Homo sapiens C1R (P00736)
9. Complement component C3 <-> Complement component C3b + Complement component C3a
10. H2O + Complement component C4 <-> Complement component C4b + Complement component C4a
   complement subcomponent C_overbar_1s_ (EC 3.4.21.42): Homo sapiens C1S (P09871), C4A (P0C0L4)
   mannan-binding lectin-associated serine protease-2 (EC 3.4.21.104): Homo sapiens MASP2 (O00187), C4A (P0C0L4); Rattus norvegicus C4 (P08649), Masp2 (Q9JJS8)
   Serine endopeptidases (EC 3.4.21): Homo sapiens